Curated chemical-gene interactions, Comparative Toxicogenomics Database
Organism: Chrysemys picta

Interactions in context:
- the compound inhibits the reaction [[6-fluorotestosterone co-treated with Norgestrel] binds to and results in increased activity of AR protein] (PMID 33049310)
- the compound binds to and results in increased activity of ESR1 protein (PMID 33049310)

Compound: Dichlorodiphenyl Dichloroethylene (MeSH D003633)
